PGM1 (SGD:S000001610)
GO-CAM causal activity model. Organism: Saccharomyces cerevisiae S288C.

Annotated activities:
- PGM1 acts in glucose 1-phosphate metabolic process [genetic interaction: PMID 8119301]
- PGM1 acts in trehalose biosynthetic process [genetic interaction: PMID 9252577]
- PGM1 acts in galactose catabolic process [genetic interaction: PMID 8119301]
- PGM1 acts in UDP-alpha-D-glucose metabolic process [genetic interaction: PMID 9252577]
- PGM1 acts in glycogen biosynthetic process [genetic interaction: PMID 9252577]
- PGM1 acts in glucose 6-phosphate metabolic process [genetic interaction: PMID 8119301]
- PGM1 has phosphoglucomutase activity [genetic interaction: PMID 8119301]
Other statements:
- PGM1 (located in cytoplasm) [direct assay: PMID 8385141]